Protein: L3MBTL2 (L3MBTL histone methyl-lysine binding protein 2)
Species: Homo sapiens
Database: PhosphoSitePlus regulatory sites
Protein type: Histone-binding
UniProt: Q969R5

Modified sites with a known effect (3):
- S335 phosphorylation: RLEVVDKsQVSRTRM | domain MBT | function: molecular association, regulation; intracellular localization | protein binding: MDC1 (induced) | PMID 29581593
- K675 sumoylation: EIIAVRVkEEHLDVA | function: ubiquitination | process: transcription, inhibited | note: induces Histone ubiquitination | PMID 24369422
- K700 sumoylation: PVSVENIkQETDD__ | function: ubiquitination | process: transcription, inhibited | note: induces Histone ubiquitination | PMID 24369422
